Putrescine biosynthesis via agmatine pathway in Glycine max (Soybean) (Glycine hispida)

Class: Amine and polyamine biosynthesis

Sub-pathway: putrescine from agmatine
Step 1 of 1: Arginase 2, chloroplastic/mitochondrial, gene AG1, UniProt O49046, EC 3.5.3.1, 3.5.3.11
  L-arginine + H2O = urea + L-ornithine [RHEA:20569]
  agmatine + H2O = urea + putrescine [RHEA:13929]
  Cofactors: Mn(2+)
  Location: Mitochondrion. Plastid, chloroplast
  Function: Hydrolyzes L-arginine to urea and L-ornithine; the former is involved in recycling of nitrogen into ammonium and the latter feeds back into the urea cycle or serves as a precursor for polyamine and proline synthesis. Also acts as an agmatinase, converting agmatine to putrescine. Binds phosphatidic acid.
  Evidence for the pathway: by similarity
